A pathway in Homo sapiens.

Interactions:
- Diet leads to Nitrite
- Diet leads to Nitrate
- Nitrite is converted to Nitric oxide (also taking part, side not shown in the drawing: Hypoxia; catalysed by HBA2:HBA1:2xHBB complex, MB, COX1)
- Nitric oxide leads to cGMP signaling
- Nitric oxide inhibits XDH [mitochondria]
- Nitric oxide leads to Formation of nitrosylating species
- cGMP signaling leads to Anti-inflammatory effects
- cGMP signaling leads to Vasodilation
- Vasodilation leads to Reduced risk of cardiovascular disease
- XDH [mitochondria] leads to Increased mitochondrial efficiency [mitochondria]
- Formation of nitrosylating species leads to Increased risk of carcinogenesis
- Nitrate is converted to Nitrite (catalysed by AOX1, VItamin C, COX1)
- L-Arginine + Oxygen is converted to Nitric oxide + Citrulline (inhibited by Hypoxia; catalysed by (NOS3, NOS1, NOS2))

Genes and proteins (10): NOS3, AOX1, MB, NOS1, COX1, NOS2, XDH, HBA2, HBA1, HBB

Metabolites: Nitric oxide (HMDB0003378), Nitrate (HMDB0002878), Citrulline (HMDB0000904), VItamin C (HMDB0000044), Nitrite (HMDB0002786), L-Arginine (HMDB0000517), Oxygen (HMDB0001377)

This is the pathway: Effects of nitric oxide
Organism: Homo sapiens. WikiPathways WP1995.
Classified as: cardiovascular system homeostasis pathway

Nitric oxide (NO) is an important signaling molecule with vasodilatory and anti-inflammatory effects, indicating a positive role in reducing hypertension and cardiovascular disease. At the same time, NO is also associated with health risks such as increased risk in carcinogenesis, and hypoxia in infants. It has been suggested that NO can also increase mitochondrial efficiency. NO can be formed from L-Arginine through the classic arginine-NO-synthase pathway, or it can be formed directly from dietary nitrite by deoxygenated globins.

Diagram labels: Deoxy-hemoglobin; NOS family; NOS Family; Deoxy-myoglobin; Neuronal; Inducible; Endothelial
References:
- Lundberg JO et al. (2009) Nitrate and nitrite in biology, nutrition and therapeutics. Nat Chem Biol. PMID 19915529
- Hord NG et al. (2009) Food sources of nitrates and nitrites: the physiologic context for potential health benefits. Am J Clin Nutr. PMID 19439460
- Larsen FJ et al. (2011) Dietary inorganic nitrate improves mitochondrial efficiency in humans. Cell Metab. PMID 21284982